Complex: AR-NF1 complex
Species: Homo sapiens
Database: CORUM
Functions: nucleus; response to testosterone; positive regulation of DNA-templated transcription; cellular response to steroid hormone stimulus
Drugs: Using CAT reporter gene experiments T47D cells, it was shown that (the non-FDA approved drug) dihydrotestosterone (DHT) increases the activity of the AR-NF1 complex (PMID: 9324042).
Cell line: T47D cells
Purification: electrophoretic mobility shift assay
Reference: PMID 9324042

Subunits (2):
- AR (androgen receptor): Androgen receptor
- NF1 (neurofibromin 1): Neurofibromin
